MNXR200616: reaction in the MetaNetX namespace

Reaction: UDP + beta-D-Gal-(1->7)-alpha-D,D-Hep-(1->2)-alpha-L,D-Hep-(1->3)-alpha-L,D-Hep-(1->5)-tetra-acylated lipid A (H. pylori) + H(+) = UDP-alpha-D-galactose + alpha-D,D-Hep-(1->2)-alpha-L,D-Hep-(1->3)-alpha-L,D-Hep-(1->5)-tetra-acylated lipid A (H. pylori)
Mass and charge balanced.
Compounds:
- UDP (MNXM1102128; chebi:58223), C9H11N2O12P2, charge -3, SMILES O=C1C=CN([C@@H]2O[C@H](COP(=O)([O-])OP(=O)([O-])[O-])[C@@H](O)[C@H]2O)C(=O)N1
- beta-D-Gal-(1->7)-alpha-D,D-Hep-(1->2)-alpha-L,D-Hep-(1->3)-alpha-L,D-Hep-(1->5)-tetra-acylated lipid A (H. pylori) (MNXM1560173; metacycM:CPD2DNV-17), C117H215N3O49P, charge -1, SMILES CCCCCCCCCCCCCCCCCC(=O)O[C@H](CCCCCCCCCCCCC)CC(=O)N[C@H]1[C@H](OC[C@H]2O[C@H](OP(=O)([O-])OCC[NH3+])[C@H](NC(=O)C[C@H](O)CCCCCCCCCCCCCCC)[C@@H](OC(=O)C[C@H](O)CCCCCCCCCCCCC)[C@@H]2O)O[C@H](CO[C@]2(C(=O)[O-])C[C@@H](O)[C@@H](O[C@H]3O[C@H]([C@@H](O)CO)[C@@H](O)[C@H](O[C@H]4O[C@H]([C@H](O)CO)[C@@H](O)[C@H](O)[C@@H]4O[C@H]4O[C@H]([C@H](O)CO[C@@H]5O[C@H](CO)[C@H](O)[C@H](O)[C@H]5O)[C@@H](O)[C@H](O)[C@@H]4O)[C@@H]3O)[C@@H]([C@H](O)CO)O2)[C@@H](O)[C@@H]1O
- H(+) (MNXM1; mnx:PROTON), H, charge 1, SMILES [H+]
- UDP-alpha-D-galactose (MNXM1104754; chebi:66914), C15H22N2O17P2, charge -2, SMILES O=C1C=CN([C@@H]2O[C@H](COP(=O)([O-])OP(=O)([O-])O[C@H]3O[C@H](CO)[C@H](O)[C@H](O)[C@H]3O)[C@@H](O)[C@H]2O)C(=O)N1
- alpha-D,D-Hep-(1->2)-alpha-L,D-Hep-(1->3)-alpha-L,D-Hep-(1->5)-tetra-acylated lipid A (H. pylori) (MNXM1560172; metacycM:CPD2DNV-16), C111H205N3O44P, charge -1, SMILES CCCCCCCCCCCCCCCCCC(=O)O[C@H](CCCCCCCCCCCCC)CC(=O)N[C@H]1[C@H](OC[C@H]2O[C@H](OP(=O)([O-])OCC[NH3+])[C@H](NC(=O)C[C@H](O)CCCCCCCCCCCCCCC)[C@@H](OC(=O)C[C@H](O)CCCCCCCCCCCCC)[C@@H]2O)O[C@H](CO[C@]2(C(=O)[O-])C[C@@H](O)[C@@H](O[C@H]3O[C@H]([C@@H](O)CO)[C@@H](O)[C@H](O[C@@H]4O[C@H]([C@H](O)CO)[C@@H](O)[C@H](O)[C@@H]4O[C@@H]4O[C@H]([C@H](O)CO)[C@@H](O)[C@H](O)[C@@H]4O)[C@@H]3O)[C@@H]([C@H](O)CO)O2)[C@@H](O)[C@@H]1O
EC numbers: 2.4.1

The same reaction in each source database:
- MetaCyc RXN2DNV-16: UDP-alpha-D-galactose + alpha-D,D-Hep-(1->2)-alpha-L,D-Hep-(1->3)-alpha-L,D-Hep-(1->5)-tetra-acylated lipid A (H. pylori) => beta-D-Gal-(1->7)-alpha-D,D-Hep-(1->2)-alpha-L,D-Hep-(1->3)-alpha-L,D-Hep-(1->5)-tetra-acylated lipid A (H. pylori) + UDP + H+
